Pathway figure: Overview of the daily cellular metabolism in Cyanothece ATCC51142
Paper: Dynamic proteomic profiling of a unicellular cyanobacterium Cyanothece ATCC51142 across light-dark diurnal cycles. Uma K Aryal, et al. BMC Syst Biol. 2011;5:194-194. PMC3261843, Figure 5

Caption: Overview of the daily cellular metabolism in Cyanothece ATCC51142. The biochemical pathways were predicted based on the current data and the available information in the literatures [-,,,,-]. Each arrow shows the direction of the reaction. Boxed numbers denote individual or group of enzymes involved for various biochemical reactions, and color indicate whether the protein or majority of the proteins in the group have higher expression in the light (red) or in the dark (blue). The RIA values of these proteins can be found in Additional file , Table S2. 1, beta-carbonic anhydrase (IcfA1); 2, CO2 concentrating mechanism proteins (CcmM, CcmK2, CcmK4); 3, ribulose 1, 5-bisphosphate carboxylase oxygenase (RbcL); 4, glycogen synthase (GlgA1); 5, 1, 4-glucan debranching enzyme (GlgB1, GlgB2); 6, glycogen phosphorylase (GlgP1); 7, glucose-6-phosphate dehydrogenase (Zwf); 8, enzymes of glycolysis (Fba, Gap, Eno, Pgk, PykF1); 9, enzymes of pentose phosphate pathway (OpcA, TktA, TalA, Gnd, Pgl); 10, pyruvate dehydrogenase (PdhA, PdhC, IpdA); 11, citrate synthase (GltA); 12, enzymes of TCA cycle (AcnB, Icd, GabD, Mdh, SucC); 13, glutamine synthetase (GlnA); 14, glutamate synthase (GlsF); 15, nitrogenase (NifHDK); 16, nitrogenase co-factor biosynthesis (NifB, NifS); 17, respiratory enzymes (CobB1, PetH); 18, carbamoyl-phosphate synthase (CarB); 19, ornithine carbamoyltransferase (ArgF); 20, argininosuccinate synthetase (ArgG); 21, chorismate synthase (AroC); 22, S-adenosylmethionine synthetase (metK); 23, Fe-S cluster biosynthesis proteins (HesB), 24, cyanophycin synthetase; (CphA), 25, cyanophycinase (CphB); 26, enzymes of fatty acid/phospholipid metabolism; 27, enzymes of nucleotides metabolism; 28, co-factor biosynthesis enzymes; 29, PSII proteins; 30, cytochrome b6f complex (PetA, PetB, PetD); 31, PSI proteins; ATP synthase; 32, enzymes of stress and redox regulation. PSI, photosystem I; PSII, photosystem II; Qb, plastoquinone Qb; Cytb6f, cytochrome b6f complex; PC, plastocyanin; FNR, ferredoxin NADP reductase; ATPase, ATP synthase; 3-PGA, 3-phosphoglycerate; 2-OG, 2-oxoglutarate; Gln, glutamine; Glu, glutamate.
